Pathway figure: Recent Advances in Herbal-Derived Products with Skin Anti-Aging Properties and Cosmetic Applications
Paper: Recent Advances in Herbal-Derived Products with Skin Anti-Aging Properties and Cosmetic Applications. Erika F. Costa, et al. Molecules. 2022 Nov;27(21):7518. PMC9658815, F3
Automatic matches of the figure's words to Homo sapiens gene names (unchecked): GABPA, NFE2L2, KEAP1, CAT, CRAT, GLYAT, SOD1, SOD2, SOD3, SLCO6A1, GSTK1, GSTA1, GSTA2, GSTA3, GSTA4, GSTA5, GSTM1, GSTM2, GSTM3, GSTM4, GSTM5, GSTO1, GSTO2, GSTP1, GSTT1, GSTT2, GSTZ1, GSTT2B, GPX1, GPX2, GPX3, GPX4, GPX5, GPX6, GPX7, GPX8, HMOX1

Caption: Activation pathway of Nrf2 and the production of endogenous antioxidant molecules. ARE, antioxidant response element; GST, glutathione S-transferase; HO-1, heme oxygenase-1; NQO1, NAD(P)H: quinone acceptor oxidoreductase 1; Nrf2, nuclear erythroid 2-related factor. The illustration was drawn using BioRender software.
